Core components of the MAPK signaling pathway
Mitogen-activated protein kinases in male reproductive function. Michelle W.M. Li, et al. Trends Mol Med. ;15(4):159-168. PMC2804913, F1

The core components of the MAPK signaling pathway. The MAPK pathway transduces signals from external stimuli (e.g. when testicular cells are exposed to environmental toxicants, such as cadmium, or cytokines, such as TGF-β3) to cells (e.g. Sertoli and/or germ cells) so that appropriate physiological responses can occur. When induced by external stimuli, as shown in the left-hand box, there is a sequential activation of MAP4Ks and MAP3Ks (e.g. MEKK, TAO, Mos, Raf); see the right-hand box, which shows examples of members of the MAPK cascade and some commonly used inhibitors. Phosphorylated MAP3Ks will activate MAP2Ks (e.g. MEK4/7, MEK3/6, MEK1/2, MEK5). Upon activation by MAP3Ks, dual-specificity MAP2Ks (e.g. MEK4/7, MEK3/6, MEK1/2, MEK5) will in turn activate MAPKs (e.g. JNK1–3, p38 MAPKα–δ, ERK1/2, ERK5) directly through phosphorylation of both a Tyr and a Ser or Thr residue. Different stimuli affect different components of the MAPK pathway, and different effectors of MAPK will be activated for different physiological responses. Some of the commonly used inhibitors that block specific MAPKs are shown. Inhibitors that are shown in red are used mostly for basic research because their therapeutic developments were not continued due to undesirable side effects. The chemical names of the inhibitors listed are as follows: SP600125, anthra[1–9-cd]pyrazol-6(2H)-one; SB202190, 4-[4-(4-fluorophenyl)-5-(4-pyridinyl)-1H-imidazol-2-yl]phenol; SB203580, 4-[5-(4-fluorophenyl)-2-[4-(methylsulfonyl)phenyl]-1H-imidazol-4-yl]pyridine; SB242235, 5-[5-(4-fluorophenyl)-3-piperidin-4-yl-3H-imidazol-4-yl]-2-methoxy-pyrimidine; SCIO-469, 2-[6-chloro-5-[[(2R,5S)-4-(4-fluorobenzyl)-2,5-dimethylpiperazin-1-yl]carbonyl]-1-methyl-1H-indol-3-yl]-N,N-dimethyl-2-oxoacetamide; Sorafenib, 4-[4-[[4-chloro-3-(trifluoromethyl)phenyl]carbamoylamino]phenoxy]-N-methyl-pyridine-2-carboxamide; U0126, 1,4-diamino-2,3-dicyano-1,4-bis(2-aminophenylthio)-butadiene; PD98059, 2′-amino-3′-methoxyflavone. Abbreviations: Mos, oocyte maturation factor; Raf, proto-oncogene serine/threonine protein kinase; MEKK, MAPK/ERK kinase kinase, also known as MAP3K, mitogen-activated protein kinase kinase kinase 1, a serine/threonine kinase; TAO, thousand and one amino acid protein.
